Methylmercury Compounds
Gallus gallus, Comparative Toxicogenomics Database, MeSH D008767

Methylmercury Compounds results in increased activity of protein:
- GSR (PMID 18684774)
